Overview of capsaicinoid biosynthesis in a cellular context
A Dynamic Interface for Capsaicinoid Systems Biology. Michael Mazourek, et al. Plant Physiol. 2009 Aug;150(4):1806-1821. PMC2719146, F2

Overview of capsaicinoid biosynthesis in a cellular context. A, Capsaicinoid-producing cells from a hot pepper stained with crystal violet. Bar = 50 μm. This image is reproduced with permission from the Journal of Experimental Botany (). B, Capsaicinoid biosynthetic pathway modeled in this cell. Chorismate is produced from the shikimate pathway (step 1), which is used to synthesize Phe in the plastid (step 2). In the cytoplasm, associated with the endoplasmic reticulum, Phe is converted to feruloyl-CoA by phenylpropanoid metabolism (step 3) and is likely converted to vanillylamine by an unknown enzyme in an unknown compartment (step 4). Pyruvate is the precursor to Val (step 5), which is exported to the mitochondria and catabolized to isobutyryl-CoA (step 6). Isobutyryl-CoA returns to the plastid, where it is elongated to 8-methylnonenoic acid by the fatty acid synthase (step 7). Export from the plastid is concomitant with formation of the CoA thioester. The location and mechanism of the final condensation and export of capsaicin out of the cell (step 8) are debated. The biosynthesis of capsaicin is shown, other capsaicinoids are formed through variation in steps 5 to 7, and ester forms of the molecule are likely formed by variation in steps 3 and 4. [See online article for color version of this figure.]
